Organism: Mycobacterium tuberculosis (strain ATCC 25618 / H37Rv)

Sub-pathway: protein N(6)-(lipoyl)lysine from octanoyl-[acyl-carrier-protein]
Step 1 of 2: Octanoyltransferase, gene lipB (Rv2217), UniProt P9WK83, EC 2.3.1.181
  octanoyl-[ACP] + L-lysyl-[protein] = N(6)-octanoyl-L-lysyl-[protein] + holo-[ACP] + H(+) [RHEA:17665]
  Location: Cytoplasm
  Evidence for the pathway: by sequence model
Step 2 of 2: Lipoyl synthase, gene lipA (Rv2218), UniProt P9WK91, EC 2.8.1.8
  [[Fe-S] cluster scaffold protein carrying a second [4Fe-4S](2+) cluster] + N(6)-octanoyl-L-lysyl-[protein] + 2 oxidized [2Fe-2S]-[ferredoxin] + 2 S-adenosyl-L-methionine + 4 H(+) = [[Fe-S] cluster scaffold protein] + N(6)-[(R)-dihydrolipoyl]-L-lysyl-[protein] + 4 Fe(3+) + 2 hydrogen sulfide + 2 5'-deoxyadenosine + 2 L-methionine + 2 reduced [2Fe-2S]-[ferredoxin] [RHEA:16585] PMID:26841001
  Cofactors: [4Fe-4S] cluster
  Location: Cytoplasm
  Function: Catalyzes the radical-mediated insertion of two sulfur atoms into the C-6 and C-8 positions of the octanoyl moiety bound to the lipoyl domains of lipoate-dependent enzymes, thereby converting the octanoylated domains into lipoylated derivatives.
  Evidence for the pathway: by sequence model

Pathway: protein lipoylation via endogenous pathway (protein modification) in Mycobacterium tuberculosis (strain ATCC 25618 / H37Rv).
